Pathway figure: Three pathways of exosome uptake by recipient cells
Paper: Potential role of exosomes in the pathophysiology, diagnosis, and treatment of hypoxic diseases. Pengpeng Duan, et al. Am J Transl Res. 2019;11(3):1184-1201. PMC6456517, F2
Candidate Homo sapiens genes, from OCR of the figure and alias matching: CLTC, CLTA, CLTB

Caption: Three pathways of exosome uptake by recipient cells. Exosomes can be internalized in a variety of ways, including phagocytosis, clathrin-dependent endocytosis, macropinocytosis, caveolin-mediated endocytosis, and lipid raft-dependent endocytosis. After internalization, exosomes follow the endocytic pathway and reach MVBs, which target lysosomes in most cases, leading to exosomal degradation and contents recycling to promote the metabolism of the recipient cells. Alternatively, internalized exosomes can undergo back-fusion with the limiting membrane of the MVBs and release their cargoes into the cytoplasm of the recipient cells. Secondly, the exosome membrane can also fuse with the plasma membrane, releasing its cargoes directly into the cytoplasm of the recipient cell. Thirdly, the exosome membrane surface can initiate intracellular signaling pathways by interacting with receptors/ligands on the recipient cell surface without exosome entry.
